SLM6 (SGD:S000000470)
GO-CAM causal activity model. Organism: Saccharomyces cerevisiae S288C.

Annotated activities:
- SLM6 acts in endocytosis [mutant phenotype: PMID 11378903]
- SLM6 has no recorded molecular function [no data found: GO_REF:0000015]
Other statements:
- SLM6 has no recorded location [no data found: GO_REF:0000015]